Organism: Citrobacter koseri ATCC BAA-895
Source: RegPrecise 3
Regulator type: RNA regulatory element
Size: 1 genes in 1 operons
Method: comparative genomics reconstruction; positions are relative to the first gene's start codon

Regulated operons:
Operon mgtA
  Element: ACTTACCGGAGGCTG... at -357 (score 118.5)
  mgtA (CKO_03567): Magnesium transporting ATPase, P-type 1 (EC 3.6.3.2)

Regulon: Mg_sensor regulon
Biological process: Magnesium homeostasis
Effector: Magnesium ion, (Mg2+)
Regulator family: RF01056
Regulog: Mg_sensor - Enterobacteriales
